Compound: Loganetin
KEGG compound C22676

Properties:
  Formula: C11H16O5
  Exact mass: 228.0998
  Mol weight: 228.24

Classification:
  Dietary phytochemicals [br08012.html] > Other phytochemicals

Cross-references:
  PubChem: 497620032
